Aceglutamide
KEGG drug group DG01510

## Members
* D07063  Aceglutamide (INN)
* D01660  Aceglutamide aluminum (JAN/USAN)
